N-Acetyl-O-acetylneuraminate (cpd02325) in ModelSEED biochemistry

formula C13H20NO10, charge -1, mass 350.0

KEGG C03708

Consumed in:
- H2O + N-Acetyl-O-acetylneuraminate <=> Acetate + H+ + Neu5Ac (rxn01321, EC 3.1.1.53)
- H2O + N-Acetyl-O-acetylneuraminate <=> Acetate + H+ + N-Acetyl-alpha-neuraminate (rxn15264, EC 3.1.1.53)
- H2O + N-Acetyl-O-acetylneuraminate <=> Acetate + H+ + N-Acetyl-beta-neuraminate (rxn15265, EC 3.1.1.53)